1-O-hexadecyl-sn-glycerol (cpd39844) in ModelSEED biochemistry

formula C19H40O3, charge 0; SMILES CCCCCCCCCCCCCCCCOC[C@@H](O)CO; InChIKey OOWQBDFWEXAXPB-IBGZPJMESA-N

Synonyms: (2S)-3-(hexadecyloxy)propane-1,2-diol

ChEBI 34115

Formed in:
- H2O + 1-O-hexadecyl-sn-glycero-3-phosphocholine => H+ + Phosphocholine + 1-O-hexadecyl-sn-glycerol (rxn50466)
- H2O + 1-O-hexadecyl-2-acetyl-sn-glycerol => Acetate + H+ + 1-O-hexadecyl-sn-glycerol (rxn50833)
Consumed in:
- ATP + 1-O-hexadecyl-sn-glycerol <=> ADP + H+ + 1-O-hexadecyl-sn-glycero-3-phosphate (rxn51419)